GSTA7P (Homo sapiens): relations recorded in Comparative Toxicogenomics Database

GSTA7P is affected by benzo[a]pyrene [PMID 32234424]; rifampicin [PMID 24552687]; sodium arsenite [PMID 29301061].